MNXR119515: reaction in the MetaNetX namespace

Reaction: fumitremorgin C = demethoxyfumitremorgin C
Not balanced or not checked.

The same reaction in each source database:
- MetaCyc RXN-15644: demethoxyfumitremorgin C => fumitremorgin C
- ModelSEED rxn41848: demethoxyfumitremorgin C = Fumitremorgin C
